Caption: Target analytes of the steroid profile, their interindependence and metabolic pathway. 5α-/5β-diol, 5α/5β-androstane-3α,17β-diol; DHEA, dehydroepiandrosterone; DHT, dihydrotestosterone.
Paper: Confounding factors and genetic polymorphism in the evaluation of individual steroid profiling. Tiia Kuuranne, et al. Br J Sports Med. 2014 May;48(10):848-855. PMC4033181, F1
Pathway figure: Target analytes of the steroid profile, their interindependence and metabolic pathway
